MNXR144818: UDP-glucosyltransferase (monoglucosyl)

Reaction: UDP (MNXM1102128) + m12dg_BS (MNXM8852) = UDP-alpha-D-glucose (MNXM1364019) + 1,2-Diacyl-sn-glycerol (MNXM738571)
Not balanced or not checked.

The same reaction in each source database:
- ModelSEED rxn12667 (UDP-glucosyltransferase (monoglucosyl); UGT1): UDP-glucose + 1,2-Diacyl-sn-glycerol = UDP + H+ + m12dg_BS
